Text mining of the figure suggests these Homo sapiens genes: SMO, KIF7, BOC, GAS1, SUFU, CCNE1, CCND2, FOXM1, MYCN, JAG1, FGF4, VEGFA, BCL2, GLI1, PTCH2

Caption: A Ligand-Independent Activation: In this scenario, the HH pathway is activated without the presence of the HH ligand. The Patched (Ptch) receptor is inactive, allowing the Smoothened (Smo) protein to remain active. This leads to the activation of the Gli-A transcription factor, which then moves into the nucleus and promotes the transcription of target genes that drive cancer cell proliferation. B Ligand-Dependent Activation: Here, the HH pathway activation depends on the presence of the HH ligand. The HH ligand binds to the Ptch receptor, which results in the inhibition of Ptch activity. This inhibition allows Smo to activate, leading to the activation of the Gli-A transcription factor. Gli-A then translocates to the nucleus and induces the expression of target genes involved in cancer progression. Created with BioRender.com
Paper: Mechanisms and therapeutic potential of the hedgehog signaling pathway in cancer. Ge Cong, et al. Cell Death Discov. 2025;11(NA). PMC11791101, F2
Pathway figure: Autocrine of the hedgehog signaling pathway
